L-tryptophan biosynthesis in Dechloromonas aromatica (strain RCB)

Class: Amino-acid biosynthesis

Sub-pathway: L-tryptophan from chorismate
Step 2 of 5: Anthranilate phosphoribosyltransferase, gene trpD (Daro_3476), UniProt Q47AC6, EC 2.4.2.18
  N-(5-phospho-beta-D-ribosyl)anthranilate + diphosphate = 5-phospho-alpha-D-ribose 1-diphosphate + anthranilate [RHEA:11768]
  Cofactors: Mg(2+)
  Evidence for the pathway: by sequence model
Step 3 of 5: N-(5'-phosphoribosyl)anthranilate isomerase, gene trpF (Daro_0869), UniProt Q47HQ6, EC 5.3.1.24
  N-(5-phospho-beta-D-ribosyl)anthranilate = 1-(2-carboxyphenylamino)-1-deoxy-D-ribulose 5-phosphate [RHEA:21540]
  Evidence for the pathway: by sequence model
Step 4 of 5: Indole-3-glycerol phosphate synthase, gene trpC (Daro_3475), UniProt Q47AC7, EC 4.1.1.48
  1-(2-carboxyphenylamino)-1-deoxy-D-ribulose 5-phosphate + H(+) = (1S,2R)-1-C-(indol-3-yl)glycerol 3-phosphate + CO2 + H2O [RHEA:23476]
  Evidence for the pathway: by sequence model
Step 5 of 5: Tryptophan synthase alpha chain, gene trpA (Daro_0871), UniProt Q47HQ4, EC 4.2.1.20
  (1S,2R)-1-C-(indol-3-yl)glycerol 3-phosphate + L-serine = D-glyceraldehyde 3-phosphate + L-tryptophan + H2O [RHEA:10532]
  Evidence for the pathway: by sequence model
Step 5 of 5: Tryptophan synthase beta chain, gene trpB (Daro_0870), UniProt Q47HQ5, EC 4.2.1.20
  (1S,2R)-1-C-(indol-3-yl)glycerol 3-phosphate + L-serine = D-glyceraldehyde 3-phosphate + L-tryptophan + H2O [RHEA:10532]
  Cofactors: pyridoxal 5'-phosphate
  Evidence for the pathway: by sequence model
